Apoa1, apolipoprotein A-I (Rattus norvegicus)
=============================================

Lipid-related gene in the LIPID MAPS Proteome Database (LMP012467). Gene ID 25081. UniProt P04639.

Synonyms: apoA-I;
Alternate names: apolipoprotein A-I; apo-AI; apolipoprotein A1; apolipoprotein A-1; preproapolipoprotein A-I;
Map Location: 8q23-q24
Summary: major component of high density lipoprotein (HDL) that is involved in intercellular cholesterol transport in astrocytes; cofactor for lecithin cholesterolacyltransferase (LCAT) [RGD, Feb 2006]
Function: Participates in the reverse transport of cholesterol from tissues to the liver for excretion by promoting cholesterol efflux from tissues and by acting as a cofactor for the lecithin cholesterol acyltransferase (LCAT). As part of the SPAP complex, activates spermatozoa motility.
Ptm: Glycosylated
Ptm: Palmitoylated
Ptm: Phosphorylation sites are present in the extracellular medium
Similarity: Belongs to the apolipoprotein A1/A4/E family
Subcellular Location: Secreted.
Subunit: Interacts with APOA1BP and CLU. Component of a sperm activating protein complex (SPAP), consisting of APOA1, an immunoglobulin heavy chain, an immunoglobulin light chain and albumin. Interacts with NDRG1 (By similarity)
Tissue Specificity: Major protein of plasma HDL, also found in chylomicrons.
KEGG pathways: African trypanosomiasis; Fat digestion and absorption; PPAR signaling pathway; Vitamin digestion and absorption
Reactome pathways: ABC-family proteins mediated transport; ABCA transporters in lipid homeostasis; Amyloids; Binding and Uptake of Ligands by Scavenger Receptors; Chylomicron-mediated lipid transport; Disease; Diseases associated with visual transduction; Fatty acid, triacylglycerol, and ketone body metabolism; HDL-mediated lipid transport; Hemostasis; Lipid digestion, mobilization, and transport; Lipoprotein metabolism; Metabolism; Metabolism of lipids and lipoproteins; PPARA activates gene expression; Platelet activation, signaling and aggregation; Platelet degranulation; Regulation of lipid metabolism by Peroxisome proliferator-activated receptor alpha (PPARalpha); Response to elevated platelet cytosolic Ca2+; Retinoid metabolism and transport; Scavenging by Class A Receptors; Scavenging by Class B Receptors; Scavenging of heme from plasma; Signal Transduction; Transmembrane transport of small molecules; Visual phototransduction
GO function: beta-amyloid binding (IEA); cholesterol binding (IEA); cholesterol transporter activity (IDA); high-density lipoprotein particle binding (IEA); lipase inhibitor activity (IDA); phosphatidylcholine-sterol O-acyltransferase activator activity (IEA); phospholipid binding (IEA); phospholipid transporter activity (IDA)
GO process: G-protein coupled receptor signaling pathway (IEA); adrenal gland development (IEA); blood vessel endothelial cell migration (IEA); cholesterol biosynthetic process (IEA); cholesterol efflux (IEA); cholesterol homeostasis (IEA); cholesterol import (IEA); cholesterol transport (IDA); endothelial cell proliferation (IEA); glucocorticoid metabolic process (IEA); high-density lipoprotein particle assembly (IEA); lipid storage (IEA); lipoprotein biosynthetic process (IEA); negative regulation of cell adhesion molecule production (IEA); negative regulation of cytokine secretion involved in immune response (IEA); negative regulation of heterotypic cell-cell adhesion (IEA); negative regulation of inflammatory response (IEA); negative regulation of interleukin-1 beta secretion (IEA); negative regulation of lipase activity (IDA); negative regulation of tumor necrosis factor-mediated signaling pathway (IEA); negative regulation of very-low-density lipoprotein particle remodeling (IEA); organ regeneration (IDA); peptidyl-methionine modification (IEA); peripheral nervous system axon regeneration (IEP); phosphatidylcholine biosynthetic process (IEA); phospholipid efflux (IEA); phospholipid homeostasis (IEA); phospholipid transport (IDA); positive regulation of cholesterol esterification (IEA); positive regulation of hydrolase activity (IEA); positive regulation of transferase activity (IEA); protein oxidation (IEA); protein stabilization (IEA); regulation of Cdc42 protein signal transduction (IEA); regulation of intestinal cholesterol absorption (IEA); regulation of protein phosphorylation (IEA); response to drug (IEP); response to estrogen (IEP); response to nutrient (IEP); reverse cholesterol transport (IEA); triglyceride homeostasis (IEA)
GO component: blood microparticle (IEA); cell surface (IDA); discoidal high-density lipoprotein particle (IDA); endocytic vesicle (IEA); extracellular space (IDA); extracellular vesicular exosome (IEA); nucleus (IDA); spherical high-density lipoprotein particle (IEA); very-low-density lipoprotein particle (IEA)
Domains: Apolipoprotein A/E